Curated chemical-gene interactions, Comparative Toxicogenomics Database
Organism: Rattus norvegicus

The compound results in increased expression of protein:
- Becn1, Cyp2e1, Sqstm1 (PMID 33545342)

The compound results in increased phosphorylation of protein:
- Mapk1, Mapk3 (PMID 33545342)

The compound results in increased mutagenesis of gene:
- Hprt1 (PMID 20200216)

The compound results in decreased phosphorylation of protein:
- Mtor (PMID 33545342)

Interactions in context:
- 3-methyladenine inhibits the reaction [the compound results in increased expression of BECN1 protein] (PMID 33545342)
- PRKCD protein affects the reaction [the compound results in increased expression of BECN1 protein] (PMID 33545342)
- acadesine inhibits the reaction [the compound results in increased expression of CYP2E1 protein] (PMID 33545342)
- acadesine inhibits the reaction [the compound results in increased phosphorylation of MAPK1 protein] (PMID 33545342)
- PRKCA protein affects the reaction [the compound results in increased phosphorylation of MAPK1 protein] (PMID 33545342)
- acadesine inhibits the reaction [the compound results in increased phosphorylation of MAPK3 protein] (PMID 33545342)
- PRKCD protein affects the reaction [the compound results in decreased phosphorylation of MTOR protein] (PMID 33545342)
- chloroquine diphosphate promotes the reaction [the compound results in increased expression of SQSTM1 protein] (PMID 33545342)

Effects on cell and tissue processes:
- [2-(2-amino-3-methoxyphenyl)-4H-1-benzopyran-4-one co-treated with the compound] inhibits the reaction [Acrylamide results in decreased cellular metabolic process], in PC12 Cells (PMID 33545342)
- 2-(2-amino-3-methoxyphenyl)-4H-1-benzopyran-4-one inhibits the reaction [the compound results in decreased cellular metabolic process], in PC12 Cells (PMID 33545342)
- 6-hydroxy-2,5,7,8-tetramethylchroman-2-carboxylic acid inhibits the reaction [the compound results in decreased cellular metabolic process], in PC12 Cells (PMID 33545342)
- acadesine inhibits the reaction [the compound results in decreased cellular metabolic process], in PC12 Cells (PMID 33545342)
- allyl sulfide inhibits the reaction [the compound results in decreased cellular metabolic process], in PC12 Cells (PMID 33545342)
- bisindolylmaleimide I inhibits the reaction [the compound results in decreased cellular metabolic process], in PC12 Cells (PMID 33545342)
- chloroquine diphosphate promotes the reaction [the compound results in decreased cellular metabolic process], in PC12 Cells (PMID 33545342)
- CYP2E1 protein affects the reaction [the compound results in decreased cellular metabolic process], in PC12 Cells (PMID 33545342)
- the compound results in decreased cellular metabolic process, in PC12 Cells (PMID 33545342)
- Go 6976 inhibits the reaction [the compound results in decreased cellular metabolic process], in PC12 Cells (PMID 33545342)
- PRKCA protein affects the reaction [the compound results in decreased cellular metabolic process], in PC12 Cells (PMID 33545342)
- PRKCD protein affects the reaction [the compound results in decreased cellular metabolic process], in PC12 Cells (PMID 33545342)
- rottlerin inhibits the reaction [the compound results in decreased cellular metabolic process], in PC12 Cells (PMID 33545342)
- 3-methyladenine inhibits the reaction [the compound results in increased protein lipidation], in PC12 Cells (PMID 33545342)
- chloroquine diphosphate promotes the reaction [the compound results in increased protein lipidation], in PC12 Cells (PMID 33545342)
- the compound results in increased protein lipidation, in PC12 Cells (PMID 33545342)
- PRKCD protein affects the reaction [the compound results in increased protein lipidation], in PC12 Cells (PMID 33545342)
- 2-(2-amino-3-methoxyphenyl)-4H-1-benzopyran-4-one inhibits the reaction [[the compound affects reactive oxygen species metabolic process] which results in increased abundance of Reactive Oxygen Species], in PC12 Cells, Intracellular Space (PMID 33545342)
- 6-hydroxy-2,5,7,8-tetramethylchroman-2-carboxylic acid inhibits the reaction [[the compound affects reactive oxygen species metabolic process] which results in increased abundance of Reactive Oxygen Species], in PC12 Cells, Intracellular Space (PMID 33545342)
- acadesine inhibits the reaction [[the compound affects reactive oxygen species metabolic process] which results in increased abundance of Reactive Oxygen Species], in PC12 Cells, Intracellular Space (PMID 33545342)
- allyl sulfide inhibits the reaction [[the compound affects reactive oxygen species metabolic process] which results in increased abundance of Reactive Oxygen Species], in PC12 Cells, Intracellular Space (PMID 33545342)
- CYP2E1 protein affects the reaction [[the compound affects reactive oxygen species metabolic process] which results in increased abundance of Reactive Oxygen Species], in PC12 Cells, Intracellular Space (PMID 33545342)
- the compound affects reactive oxygen species metabolic process, in PC12 Cells, Intracellular Space (PMID 33545342)
- [the compound affects reactive oxygen species metabolic process] which results in increased abundance of Reactive Oxygen Species, in PC12 Cells, Intracellular Space (PMID 33545342)
- PRKCA protein affects the reaction [[the compound affects reactive oxygen species metabolic process] which results in increased abundance of Reactive Oxygen Species], in PC12 Cells, Intracellular Space (PMID 33545342)

Compound: glycidamide (MeSH C071834)
